FRYL: innate immunity interactions
Curated in InnateDB. Organism: Homo sapiens.

- GRK5 physically associates with FRYL (physical association). pull down, epithelial cell, breast adenocarcinoma cell line, PMID 22952844